EC 3.4.21.105: rhomboid protease

Reaction catalysed:
- Cleaves type-1 transmembrane domains using a catalytic dyad composed of serine and histidine that are contributed by different transmembrane domains
Comments:
- These endopeptidases are multi-spanning membrane proteins.
- Their catalytic site is embedded within the membrane and they cleave type-1 transmembrane domains.
- Important for embryo development in Drosophila melanogaster.
- Rhomboid is a key regulator of EGF receptor signaling and is responsible for cleaving Spitz, the main ligand of the Drosophila EGF receptor pathway.
- Parasite-encoded rhomboid enzymes are also important for invasion of host cells by Toxoplasma and the malaria parasite.
- Belongs to peptidase family S54.
Class: Hydrolases (EC 3.-.-.-) > Acting on peptide bonds (peptidases) (EC 3.4.-.-) > Serine endopeptidases (EC 3.4.21.-)

Swiss-Prot proteins (110 in 86 organisms):
- Arabidopsis thaliana (Mouse-ear cress): RBL1 (Q0WQX7), RBL2 (Q9CAN1), RBL3 (Q9LYP1), RBL4 (F4JBM4), RBL5 (Q9SSR0), RBL6 (Q8VZ48), RBL7 (O82756)
- Aspergillus fumigatus (strain ATCC MYA-4609 / CBS 101355 / FGSC A1100 / Af293) (Neosartorya fumigata): rbdB (Q4WLP9)
- Aspergillus fumigatus (strain CBS 144.89 / FGSC A1163 / CEA10) (Neosartorya fumigata): rbdB (B0Y8W1)
- Aspergillus nidulans (strain FGSC A4 / ATCC 38163 / CBS 112.46 / NRRL 194 / M139) (Emericella nidulans): AN10929 (C8VCL5)
- Bacillus subtilis (strain 168): gluP (P54493)
- Bos taurus (Bovine): PARL (Q2KHV4)
- Caenorhabditis elegans: rom-1 (Q19821)
- Candida albicans (strain SC5314 / ATCC MYA-2876) (Yeast): RBD2 (Q5AH12)
- Candida glabrata (strain ATCC 2001 / BCRC 20586 / JCM 3761 / NBRC 0622 / NRRL Y-65 / CBS 138) (Yeast) (Nakaseomyces glabratus): RBD2 (Q6FSG0)
- Citrobacter koseri (strain ATCC BAA-895 / CDC 4225-83 / SGSC4696): glpG (A8AQX4)
- Danio rerio (Zebrafish) (Brachydanio rerio): parla (Q58EK4)
- Debaryomyces hansenii (strain ATCC 36239 / CBS 767 / BCRC 21394 / JCM 1990 / NBRC 0083 / IGC 2968) (Yeast) (Torulaspora hansenii): RBD2 (Q6BSA9)
- Drosophila melanogaster (Fruit fly): rho-7 (A1Z8R8), rho (P20350)
- Enterobacter sp. (strain 638): glpG (A4WFK8)
- Eremothecium gossypii (strain ATCC 10895 / CBS 109.51 / FGSC 9923 / NRRL Y-1056) (Yeast) (Ashbya gossypii): RBD2 (Q755H8)
- Escherichia coli (strain 55989 / EAEC): glpG (B7L4V0)
- Escherichia coli (strain ATCC 8739 / DSM 1576 / NBRC 3972 / NCIMB 8545 / WDCM 00012 / Crooks): glpG (B1IP42)
- Escherichia coli (strain K12 / DH10B): glpG (B1X769)
- Escherichia coli (strain K12 / MC4100 / BW2952): glpG (C4ZVX5)
- Escherichia coli (strain K12): glpG (P09391)
- Escherichia coli (strain SE11): glpG (B6I2Y7)
- Escherichia coli (strain SMS-3-5 / SECEC): glpG (B1LI84)
- Escherichia coli (strain UTI89 / UPEC): glpG (Q1R5L1)
- Escherichia coli O127:H6 (strain E2348/69 / EPEC): glpG (B7UKC8)
- Escherichia coli O139:H28 (strain E24377A / ETEC): glpG (A7ZSV4)
- Escherichia coli O157:H7: glpG (Q8X6Z6)
- Escherichia coli O157:H7 (strain EC4115 / EHEC): glpG (B5YTX6)
- Escherichia coli O17:K52:H18 (strain UMN026 / ExPEC): glpG (B7NE28)
- Escherichia coli O1:K1 / APEC: glpG (A1AGU7)
- Escherichia coli O45:K1 (strain S88 / ExPEC): glpG (B7MDQ0)
- Escherichia coli O6:H1 (strain CFT073 / ATCC 700928 / UPEC): glpG (Q8FCS5)
- Escherichia coli O6:K15:H31 (strain 536 / UPEC): glpG (Q0TC44)
- Escherichia coli O7:K1 (strain IAI39 / ExPEC): glpG (B7NMI8)
- Escherichia coli O8 (strain IAI1): glpG (B7M2I4)
- Escherichia coli O81 (strain ED1a): glpG (B7N156)
- Escherichia coli O9:H4 (strain HS): glpG (A8A5N2)
- Escherichia fergusonii (strain ATCC 35469 / DSM 13698 / CCUG 18766 / IAM 14443 / JCM 21226 / LMG 7866 / NBRC 102419 / NCTC 12128 / CDC 0568-73): glpG (B7LSC6)
- Gibberella zeae (strain ATCC MYA-4620 / CBS 123657 / FGSC 9075 / NRRL 31084 / PH-1) (Wheat head blight fungus) (Fusarium graminearum): RBD2 (Q4I4A4)
- Haemophilus influenzae (strain ATCC 51907 / DSM 11121 / KW20 / Rd): glpG (P44783)
- Homo sapiens (Human): PARL (Q9H300), RHBDL1 (O75783), RHBDL2 (Q9NX52), RHBDL3 (P58872), RHBDD1 (Q8TEB9)
- Klebsiella pneumoniae subsp. pneumoniae (strain ATCC 700721 / MGH 78578): glpG (A6TF43)
- Klebsiella variicola (strain 342) (Klebsiella pneumoniae): glpG (B5XTR5)
- Kluyveromyces lactis (strain ATCC 8585 / CBS 2359 / DSM 70799 / NBRC 1267 / NRRL Y-1140 / WM37) (Yeast) (Candida sphaerica): RBD2 (Q6CR06)
- Mus musculus (Mouse): Parl (Q5XJY4), Rhbdl1 (Q8VC82), Rhbdl2 (A2AGA4), Rhbdl3 (P58873), Rhbdd1 (Q8BHC7)
- Neurospora crassa (strain ATCC 24698 / 74-OR23-1A / CBS 708.71 / DSM 1257 / FGSC 987): rbd-2 (Q7S4V5)
- Pectobacterium atrosepticum (strain SCRI 1043 / ATCC BAA-672) (Erwinia carotovora subsp. atroseptica): glpG (Q6CZL3)
- Photorhabdus laumondii subsp. laumondii (strain DSM 15139 / CIP 105565 / TT01) (Photorhabdus luminescens subsp. laumondii): glpG (Q7N9W4)
- Podospora anserina (Pleurage anserina): RBD2 (Q874X5)
- Pongo abelii (Sumatran orangutan) (Pongo pygmaeus abelii): PARL (Q5R5H4), RHBDD1 (Q5RBS4)
- Providencia stuartii: aarA (P46116)
- Rattus norvegicus (Rat): Parl (Q3B8P0), Rhbdl1 (O88779), Rhbdd1 (Q4V8F3)
- Saccharomyces cerevisiae (strain ATCC 204508 / S288c) (Baker's yeast): PCP1 (P53259), RBD2 (Q12270)
- Salmonella agona (strain SL483): glpG (B5F8P0)
- Salmonella arizonae (strain ATCC BAA-731 / CDC346-86 / RSK2980): glpG (A9MMA7)
- Salmonella choleraesuis (strain SC-B67): glpG (Q57IV1)
- Salmonella dublin (strain CT_02021853): glpG (B5FKE3)
- Salmonella enteritidis PT4 (strain P125109): glpG (B5R383)
- Salmonella gallinarum (strain 287/91 / NCTC 13346): glpG (B5R7J1)
- Salmonella heidelberg (strain SL476): glpG (B4TKV0)
- Salmonella newport (strain SL254): glpG (B4SVM1)
- Salmonella paratyphi A (strain AKU_12601): glpG (B5BHH5)
- Salmonella paratyphi A (strain ATCC 9150 / SARB42): glpG (Q5PLZ8)
- Salmonella schwarzengrund (strain CVM19633): glpG (B4TY77)
- Salmonella typhi: glpG (Q8Z229)
- Salmonella typhimurium (strain LT2 / SGSC1412 / ATCC 700720): glpG (Q8ZLH5)
- Schizosaccharomyces pombe (strain 972 / ATCC 24843) (Fission yeast): rbd2 (O74926)
- Serratia proteamaculans (strain 568): glpG (A8GKU2)
- Shigella boydii serotype 18 (strain CDC 3083-94 / BS512): glpG (B2U3N2)
- Shigella boydii serotype 4 (strain Sb227): glpG (Q31VK9)
- Shigella dysenteriae serotype 1 (strain Sd197): glpG (Q32AN6)
- Shigella flexneri: glpG (Q83PV6)
- Shigella flexneri serotype 5b (strain 8401): glpG (Q0SZP2)
- Shigella sonnei (strain Ss046): glpG (Q3YWA4)
- Sodalis glossinidius (strain morsitans): glpG (Q2NQH3)
- Toxoplasma gondii: ROM1 (Q695U0), ROM2 (Q695T9), ROM3 (Q6IUY1), ROM4 (Q695T8), ROM5 (Q6GV23), ROM6 (Q2PP52)
- Verticillium dahliae (strain VdLs.17 / ATCC MYA-4575 / FGSC 10137) (Verticillium wilt): RHOM (P0DYJ3)
- Yarrowia lipolytica (strain CLIB 122 / E 150) (Yeast) (Candida lipolytica): RBD2 (Q6CDV6)
- Yersinia enterocolitica serotype O:8 / biotype 1B (strain NCTC 13174 / 8081): glpG (A1JSF0)
- Yersinia pestis: glpG (Q7CFX8)
- Yersinia pestis (strain Pestoides F): glpG (A4TGR2)
- Yersinia pestis bv. Antiqua (strain Antiqua): glpG (Q1C2L2)
- Yersinia pestis bv. Antiqua (strain Nepal516): glpG (Q1CCK6)
- Yersinia pseudotuberculosis serotype I (strain IP32953): glpG (Q664J1)
- Yersinia pseudotuberculosis serotype IB (strain PB1/+): glpG (B2K5W4)
- Yersinia pseudotuberculosis serotype O:1b (strain IP 31758): glpG (A7FNW6)
- Yersinia pseudotuberculosis serotype O:3 (strain YPIII): glpG (B1JHY8)
